Pathway figure: Regulatory signaling pathways in MDSC development and functions
Paper: Metabolic Regulation of Myeloid-Derived Suppressor Cell Function in Cancer. Yufei Wang, et al. Cells. 2020 Apr;9(4):1011. PMC7226088, F2
Candidate Homo sapiens genes, from OCR of the figure and alias matching: IL6, IL16, JAK1, JAK2, MYD88, RIPK3, STAT1, STAT3, ARG1, MT-CO2, S100A8, CCND1

Caption: Regulatory signaling pathways in MDSC development and functions. Several signaling pathways are involved in the expansion of MDSCs. JAK2/STAT3 signaling enhances the immunosuppressive function of MDSCs by activating S100A8/9/NOX2 and iNOS to promote the generation of ROS. The pathway also protects MDSCs from apoptosis by expressing Bcl-XL, cyclin D1 and c-Myc. Moreover, this pathway promotes the activation of C/EBPβ. In addition, JAK1/STAT1 signaling accelerates the expansion of MDSCs by inducing the expression of ARG1, iNOS and TGFβ. Similarly, the proliferation of MDSCs can be accelerated by increased production of PGE2 through JAK2/STAT5 signaling. Furthermore, the TLR family also regulates the activation of MDSCs by activating NK-κB to generate protumor cytokines. CHOP is activated by ER stress and is involved in the activation of MDSCs. Additionally, TNFα-TNFR2 signaling is crucial to MDSC expansion by c-FLIP upregulation and caspase 8 reduction. JAK, Janus activated kinase; STAT, signal transducer and activator of transcription; ARG1, arginase 1; TLR, toll-like receptor; MyD88, myeloid differentiation factor 88; NF-κB, nuclear factor kappa-B; RIPK3, receptor-interacting protein kinase 3; COX2, cyclooxygenase-2; GM-CSF, granulocyte-macrophage colony stimulating factor; G-CSF, granulocyte-colony stimulating factor; NOX2, NADPH oxidase 2; iNOS, inducible nitric oxide synthase; FATP2, fatty acid transport protein 2; CHOP, C/EBP homologous protein; ER, endoplasmic reticulum; VEGF, vascular endothelial growth factor; Bcl-XL, B-cell lymphoma-XL; TNFα, tumor necrosis factor alpha; TNFR2, tumor necrosis factor receptor 2; c-FLIP, cellular FLICE (FADD-like IL1β-converting enzyme)-inhibitory protein.
